Reaction: H2O + 5-(Dimethylamino)naphthalene-1-sulfonyl-Pro-Leu-Ala-Leu-Trp-Ala-Arg <-> Leu-Trp-Ala-Arg + 5-(Dimethylamino)naphthalene-1-sulfonyl-Pro-Leu-Ala (SABIO-RK)

Homo sapiens: matrilysin (EC 3.4.24.23), MMP7 (P09237). Source: Site-directed mutagenesis of the active site glutamate in human matrilysin: Investigation of its role in catalysis (PMID 9398337).
  - 5-(Dimethylamino)naphthalene-1-sulfonyl-Pro-Leu-Ala-Leu-Trp-Ala-Arg + H2O => Leu-Trp-Ala-Arg + 5-(Dimethylamino)naphthalene-1-sulfonyl-Pro-Leu-Ala; rate law Michaelis-Menten; recombinant; pH 7.5, 25 °C; concentration(5-(Dimethylamino)naphthalene-1-sulfonyl-Pro-Leu-Ala-Leu-Trp-Ala-Arg) 1e-05 to 5e-05 M, pKa 9.6 ± 0.1, Km(5-(Dimethylamino)naphthalene-1-sulfonyl-Pro-Leu-Ala-Leu-Trp-Ala-Arg) 2.4e-05 M, kcat/Km(5-(Dimethylamino)naphthalene-1-sulfonyl-Pro-Leu-Ala-Leu-Trp-Ala-Arg) 1.2e+05 M^-1 s^-1, concentration(unknown compound) 2.4e-08 M, kcat 2.7 s^-1, pKa 4.3 ± 0.1
  - H2O + 5-(Dimethylamino)naphthalene-1-sulfonyl-Pro-Leu-Ala-Leu-Trp-Ala-Arg => Leu-Trp-Ala-Arg + 5-(Dimethylamino)naphthalene-1-sulfonyl-Pro-Leu-Ala
  - H2O + 5-(Dimethylamino)naphthalene-1-sulfonyl-Pro-Leu-Ala-Leu-Trp-Ala-Arg => 5-(Dimethylamino)naphthalene-1-sulfonyl-Pro-Leu-Ala + Leu-Trp-Ala-Arg
  - 5-(Dimethylamino)naphthalene-1-sulfonyl-Pro-Leu-Ala-Leu-Trp-Ala-Arg + H2O => Leu-Trp-Ala-Arg + 5-(Dimethylamino)naphthalene-1-sulfonyl-Pro-Leu-Ala